Drug group: Tromantadine
KEGG drug group DG00405

[Members]
  D07199  Tromantadine (INN)
  D08652  Tromantadine hydrochloride

[Comment]
  ATC code: D06BB02 J05AC03
